Alpha-Amanitin
Homo sapiens, Comparative Toxicogenomics Database, MeSH D053959

Alpha-Amanitin results in increased expression of protein:
- BECN1, ULK1 (PMID 37329965)

Alpha-Amanitin results in increased cleavage of protein:
- CASP3 (PMID 38641045)

Alpha-Amanitin affects the lipidation of protein:
- MAP1LC3B (PMID 37329965)

Alpha-Amanitin results in increased degradation of protein:
- POLR2A (PMID 32193566)

Interactions in context:
- 3-methyladenine inhibits the reaction [Alpha-Amanitin results in increased expression of ATG5 protein] (PMID 37329965)
- 3-methyladenine inhibits the reaction [Alpha-Amanitin results in increased expression of ATG7 protein] (PMID 37329965)
- 3-methyladenine inhibits the reaction [Alpha-Amanitin results in increased expression of BECN1 protein] (PMID 37329965)
- Alpha-Amanitin inhibits the reaction [dorsomorphin results in decreased expression of BECN1 protein] (PMID 37329965)
- 3-methyladenine affects the reaction [Alpha-Amanitin affects the lipidation of MAP1LC3B protein] (PMID 37329965)
- Alpha-Amanitin inhibits the reaction [dorsomorphin results in decreased lipidation of MAP1LC3B protein] (PMID 37329965)
- Alpha-Amanitin results in decreased expression of and results in decreased phosphorylation of MTOR protein (PMID 37329965)
- Sirolimus promotes the reaction [Alpha-Amanitin results in decreased expression of and results in decreased phosphorylation of MTOR protein] (PMID 37329965)
- Alpha-Amanitin inhibits the reaction [Vitamin K 3 results in decreased expression of PCNA protein] (PMID 21533478)
- SLCO1B3 protein results in increased uptake of and results in increased abundance of Alpha-Amanitin (PMID 38641045)
- Alpha-Amanitin inhibits the reaction [3-methyladenine results in decreased expression of ULK1 protein] (PMID 37329965)
- Alpha-Amanitin inhibits the reaction [dorsomorphin results in decreased expression of ULK1 protein] (PMID 37329965)
- Sirolimus promotes the reaction [Alpha-Amanitin results in increased expression of ULK1 protein] (PMID 37329965)

Effects on cell and tissue processes:
- Alpha-Amanitin affects ATP biosynthetic process, in Hep G2 Cells (PMID 32193566)
- [Alpha-Amanitin affects ATP biosynthetic process] which results in increased abundance of Adenosine Triphosphate, in Hep G2 Cells, Intracellular Space (PMID 32193566)
- 3-methyladenine promotes the reaction [Alpha-Amanitin results in decreased cellular metabolic process], in HeLa Cells (PMID 37329965)
- Alpha-Amanitin results in decreased cellular metabolic process, in Hep G2 Cells (PMID 32193566)
- Alpha-Amanitin results in decreased cellular metabolic process, in HeLa Cells (PMID 37329965)
- Oligomycins promotes the reaction [Alpha-Amanitin results in decreased cellular metabolic process], in Hep G2 Cells (PMID 32193566)
- Penicillin G promotes the reaction [Alpha-Amanitin results in decreased cellular metabolic process], in Hep G2 Cells (PMID 32193566)
- Polymyxin B affects the reaction [Alpha-Amanitin results in decreased cellular metabolic process], in Hep G2 Cells (PMID 32193566)
- Silybin promotes the reaction [Alpha-Amanitin results in decreased cellular metabolic process], in Hep G2 Cells (PMID 32193566)
- Sirolimus inhibits the reaction [Alpha-Amanitin results in decreased cellular metabolic process], in HeLa Cells (PMID 37329965)
- Alpha-Amanitin affects glutathione biosynthetic process, in Hep G2 Cells (PMID 32193566)
- [Alpha-Amanitin affects glutathione biosynthetic process] which results in increased abundance of Glutathione, in Hep G2 Cells (PMID 32193566)
- Buthionine Sulfoximine inhibits the reaction [[Alpha-Amanitin affects glutathione biosynthetic process] which results in increased abundance of Glutathione], in Hep G2 Cells (PMID 32193566)
- Alpha-Amanitin results in increased positive regulation of cell death, in Hepatocytes, Cells, Cultured (PMID 22524704)
- Alpha-Amanitin results in increased positive regulation of cell death, in Hepatocytes, Cell Line, Tumor (PMID 35671903)
- Alpha-Amanitin results in increased positive regulation of cell death, in Intestine, Large, Cell Line, Tumor, Hep G2 Cells (PMID 38641045)
- benzyloxycarbonylvalyl-alanyl-aspartyl fluoromethyl ketone inhibits the reaction [Alpha-Amanitin results in increased positive regulation of cell death], in Intestine, Large, Cell Line, Tumor, Hep G2 Cells (PMID 38641045)
- Cyclosporine inhibits the reaction [Alpha-Amanitin results in increased positive regulation of cell death], in Hepatocytes, Cell Line, Tumor (PMID 35671903)
- SLCO1B3 protein promotes the reaction [Alpha-Amanitin results in increased positive regulation of cell death], in Hep G2 Cells (PMID 38641045)
- Alpha-Amanitin results in decreased RNA biosynthetic process, in Hep G2 Cells (PMID 32193566)
